MNXR133518: pyruvate, phosphate dikinase

Reaction: diphosphate + (Z)-3-Fluoro-phosphoenolpyruvate + AMP = 3-fluoropyruvic acid + ATP + phosphate
Not balanced or not checked.
Compounds:
- diphosphate (MNXM11; chebi:33019), HO7P2, charge -3, SMILES [H]OP(=O)([O-])OP(=O)([O-])[O-]
- (Z)-3-Fluoro-phosphoenolpyruvate (MNXM162880; sabiorkM:21237)
- AMP (MNXM728294; chebi:456215), C10H12N5O7P, charge -2, SMILES NC1=NC=NC2=C1N=CN2[C@@H]1O[C@H](COP(=O)([O-])[O-])[C@@H](O)[C@H]1O
- 3-fluoropyruvic acid (MNXM36454; chebi:55521), C3H3FO3, charge 0, SMILES O=C(O)C(=O)CF
- ATP (MNXM3; chebi:30616), C10H12N5O13P3, charge -4, SMILES NC1=NC=NC2=C1N=CN2[C@@H]1O[C@H](COP(=O)([O-])OP(=O)([O-])OP(=O)([O-])[O-])[C@@H](O)[C@H]1O
- phosphate (MNXM9; chebi:43474), HO4P, charge -2, SMILES [H]OP(=O)([O-])[O-]
EC numbers: 2.7.9.1 (pyruvate, phosphate dikinase)

The same reaction in each source database:
- SABIO-RK 7848: Diphosphate + AMP + (Z)-3-Fluoro-phosphoenolpyruvate = ATP + Phosphate + 3-Fluoropyruvate
